Relations of Homo sapiens LINC00839 in Comparative Toxicogenomics Database, through Pathway Commons

LINC00839 is affected by N,N-diethyl-m-toluamide [PMID 28991164]; aldehyde [PMID 25014914]; aristolochic acid A [PMID 33212167]; benzo[a]pyrene [PMID 27901495, 32234424]; butanal [PMID 26079696]; cisplatin [PMID 27392435]; fipronil [PMID 28991164]; gold molecular entity [PMID 34973136]; pentanal [PMID 26079696]; propanal [PMID 26079696].